MNXR203605: reaction in the MetaNetX namespace

Reaction: AH2 + 3,4-dimethoxybenzoate + O2 = formaldehyde + A + vanillate + H2O
Not balanced or not checked.
Compounds:
- AH2 (MNXM1105763; chebi:17499), H4*, charge 0, SMILES [H][*]([H])([H])[H]
- 3,4-dimethoxybenzoate (MNXM6772; chebi:232416), C9H9O4, charge -1, SMILES COC1=C(OC)C=C(C(=O)[O-])C=C1
- O2 (MNXM735438; chebi:15379), O2, charge 0, SMILES O=O
- formaldehyde (MNXM1364673; chebi:16842), CH2O, charge 0, SMILES [H]C([H])=O
- A (MNXM35; chebi:13193), H4*, charge 0, SMILES [H][*]([H])([H])[H]
- vanillate (MNXM982; chebi:16632), C8H7O4, charge -1, SMILES COC1=C(O)C=CC(C(=O)[O-])=C1
- H2O (WATER; mnx:WATER), H2O, charge 0, SMILES [H]O[H]

The same reaction in each source database:
- Rhea 82591: 3,4-dimethoxybenzoate + AH2 + O2 = vanillate + formaldehyde + A + H2O
